Pathway: L-lysine biosynthesis via DAP pathway
Organism: Nitratidesulfovibrio vulgaris (strain DP4) (Desulfovibrio vulgaris)

Class: Amino-acid biosynthesis

Sub-pathway: (S)-tetrahydrodipicolinate from L-aspartate
Step 3 of 4: 4-hydroxy-tetrahydrodipicolinate synthase, gene dapA (Dvul_1296), UniProt A1VCZ9, EC 4.3.3.7
  L-aspartate 4-semialdehyde + pyruvate = (2S,4S)-4-hydroxy-2,3,4,5-tetrahydrodipicolinate + H2O + H(+) [RHEA:34171]
  Location: Cytoplasm
  Evidence for the pathway: by sequence model
Step 4 of 4: 4-hydroxy-tetrahydrodipicolinate reductase, gene dapB (Dvul_1525), UniProt A1VDM6, EC 1.17.1.8
  (S)-2,3,4,5-tetrahydrodipicolinate + NAD(+) + H2O = (2S,4S)-4-hydroxy-2,3,4,5-tetrahydrodipicolinate + NADH + H(+) [RHEA:35323]
  (S)-2,3,4,5-tetrahydrodipicolinate + NADP(+) + H2O = (2S,4S)-4-hydroxy-2,3,4,5-tetrahydrodipicolinate + NADPH + H(+) [RHEA:35331]
  Location: Cytoplasm
  Evidence for the pathway: by sequence model

Sub-pathway: LL-2,6-diaminopimelate from (S)-tetrahydrodipicolinate (aminotransferase route)
Step 1 of 1: LL-diaminopimelate aminotransferase, gene dapL (Dvul_1431), UniProt A1VDD3, EC 2.6.1.83
  (2S,6S)-2,6-diaminopimelate + 2-oxoglutarate = (S)-2,3,4,5-tetrahydrodipicolinate + L-glutamate + H2O + H(+) [RHEA:23988]
  Cofactors: pyridoxal 5'-phosphate
  Function: Involved in the synthesis of meso-diaminopimelate (m-DAP or DL-DAP), required for both lysine and peptidoglycan biosynthesis. Catalyzes the direct conversion of tetrahydrodipicolinate to LL-diaminopimelate.
  Evidence for the pathway: by sequence model
